MNXR150976: sphingolipid 10-desaturase

Reaction: a (4E,8E)-4-sphinga-4,8-dienine ceramide + 2 a reduced b-type cytochrome + O2 = an N-acyl-(4E,8E,10E)-sphingatrienine + 2 an oxidized b-type cytochrome + 2 H2O
Not balanced or not checked.
Compounds:
- a (4E,8E)-4-sphinga-4,8-dienine ceramide (MNXM146246; chebi:85953), C19H34NO3*, charge 0, SMILES [*]C(=O)N[C@@H](CO)[C@H](O)/C=C/CC/C=C/CCCCCCCCC
- a reduced b-type cytochrome (MNXM726611; metacycM:Cytochromes-B-Reduced), C34H30FeN4O4*, charge -2, SMILES [*][Fe-2]123N4C5=CC6=[N+]1C(=CC1=C(C=C)C(C)=C(C=C7C(C)=C(CCC(=O)[O-])C(=[N+]72)C=C4C(CCC(=O)[O-])=C5C)N13)C(C)=C6C=C
- O2 (MNXM735438; chebi:15379), O2, charge 0, SMILES O=O
- an N-acyl-(4E,8E,10E)-sphingatrienine (MNXM149122; chebi:86294), C19H32NO3*, charge 0, SMILES [*]C(=O)N[C@@H](CO)[C@H](O)/C=C/CC/C=C/C=C/CCCCCCC
- an oxidized b-type cytochrome (MNXM726594; metacycM:Cytochromes-B-Oxidized), C34H30FeN4O4*, charge -1, SMILES [*][Fe-]123N4C5=CC6=[N+]1C(=CC1=C(C=C)C(C)=C(C=C7C(C)=C(CCC(=O)[O-])C(=[N+]72)C=C4C(CCC(=O)[O-])=C5C)N13)C(C)=C6C=C
- H2O (WATER; mnx:WATER), H2O, charge 0, SMILES [H]O[H]
EC numbers: 1.14.19.19 (sphingolipid 10-desaturase)

The same reaction in each source database:
- MetaCyc RXN-16338: a (4E,8E)-sphinga-4,8-dienine ceramide + dioxygen + 2 a ferrocytochrome b5 + 2 H+ => a (4E,8E,10E)-sphinga-4,8,10-trienine ceramide + 2 a ferricytochrome b5 + 2 H2O
